Amyloidogenesis and Neurotrophic Dysfunction in Alzheimer’s Disease: Do They have a Common Regulating Pathway?
Amyloidogenesis and Neurotrophic Dysfunction in Alzheimer’s Disease: Do They have a Common Regulating Pathway?. Fengjuan Jiao, et al. Cells. 2022 Oct;11(20):3201. PMC9600014, F1

Hypothetical common pathogenesis and targets for Alzheimer’s disease. Amyloidogenic process and neurotrophic pathways are mutually inhibited. Original deficit in any of the two pathways may dysregulate the other one and mutually aggravate each other, or coordinately cause or deteriorate AD. Abnormal expression or activities of the regulators (brown and yellow boxes) result in the dysregulated expression or activities of the key proteins (pink boxes), leads to overloaded neurotoxicity and degraded neurotrophic effects, and finally, causes Alzheimer’s disease. Targeting these regulators (red dotted arrows)—including recover the expression levels or correcting the mutations via gene therapies or specific drugs, or modifying the activity to compensate for the dysfunction resulting from abnormal expression levels or mutation—might be effective strategies to treat AD.

Possible Homo sapiens genes, matched automatically to the figure's text: GGA3, APP, BACE1
Possible Mus musculus genes, matched automatically to the figure's text: Gga3, App, Bace1
